KLK7: innate immunity interactions
Curated in InnateDB. Organism: Homo sapiens.

- Cleavage reaction involving CAMP and KLK7 (cleavage; KLK7 as enzyme, CAMP as enzyme target; CAMP dna). mass spectrometry studies of complexes, PMID 17012259
- SPINK5 interacts with KLK7 (physical association). surface plasmon resonance, PMID 17596512
- SPINK5 physically interacts with KLK7 (physical interaction). surface plasmon resonance, PMID 10419450